EC 3.5.1.11: penicillin amidase

Other names: penicillin acylase
Class: Hydrolases (EC 3.-.-.-) > Acting on carbon-nitrogen bonds, other than peptide bonds (EC 3.5.-.-) > In linear amides (EC 3.5.1.-)
Reaction catalysed:
- a penicillin + H2O = 6-aminopenicillanate + a carboxylate
Rhea reactions: a penicillin + H2O = 6-aminopenicillanate + a carboxylate (RHEA:18693)
Cofactors recorded on its proteins: Ca(2+) (4)

Swiss-Prot proteins (8 in 8 organisms):
- Bacillus subtilis (strain 168): yxeI (P54948)
- Escherichia coli: pac (P06875)
- Kluyvera cryocrescens (Kluyvera citrophila): pac (P07941)
- Lysinibacillus sphaericus (Bacillus sphaericus): P12256
- Pectobacterium atrosepticum (strain SCRI 1043 / ATCC BAA-672) (Erwinia carotovora subsp. atroseptica): pva (Q6D291)
- Priestia megaterium (Bacillus megaterium): pac (Q60136)
- Pseudomonas sp. (strain SE83): acyII (P15558)
- Rhizobium viscosum (Arthrobacter viscosus): pac (P31956)
